Taz1p (UniProt N1NWI7) (part 28 of 35)

Organism: Saccharomyces cerevisiae S288C

Metabolites:
CL(12:0/15:1(11Z)/15:1(11Z)/22:1(9Z)); CL(12:0/15:1(11Z)/15:1(11Z)/24:0); CL(12:0/15:1(11Z)/15:1(11Z)/24:1(11Z)); CL(12:0/15:1(11Z)/15:1(11Z)/24:1(9Z)); CL(12:0/15:1(11Z)/15:1(11Z)/26:0); CL(12:0/15:1(11Z)/15:1(11Z)/26:1(11Z)); CL(12:0/15:1(11Z)/15:1(11Z)/26:1(9Z)); CL(12:0/15:1(11Z)/15:1(11Z)/28:0); CL(12:0/15:1(11Z)/15:1(11Z)/28:1(11Z)); CL(12:0/15:1(11Z)/15:1(11Z)/28:1(9Z)); CL(12:0/15:1(11Z)/15:1(11Z)/30:0); CL(12:0/15:1(11Z)/15:1(9Z)/18:0); CL(12:0/15:1(11Z)/15:1(9Z)/18:1(11Z)); CL(12:0/15:1(11Z)/15:1(9Z)/18:1(9Z)); CL(12:0/15:1(11Z)/15:1(9Z)/20:0); CL(12:0/15:1(11Z)/15:1(9Z)/20:1(11Z)); CL(12:0/15:1(11Z)/15:1(9Z)/20:1(13Z)); CL(12:0/15:1(11Z)/15:1(9Z)/22:0); CL(12:0/15:1(11Z)/15:1(9Z)/22:1(11Z)); CL(12:0/15:1(11Z)/15:1(9Z)/22:1(9Z)); CL(12:0/15:1(11Z)/15:1(9Z)/24:0); CL(12:0/15:1(11Z)/15:1(9Z)/24:1(11Z)); CL(12:0/15:1(11Z)/15:1(9Z)/24:1(9Z)); CL(12:0/15:1(11Z)/15:1(9Z)/26:0); CL(12:0/15:1(11Z)/15:1(9Z)/26:1(11Z)); CL(12:0/15:1(11Z)/15:1(9Z)/26:1(9Z)); CL(12:0/15:1(11Z)/15:1(9Z)/28:0); CL(12:0/15:1(11Z)/15:1(9Z)/28:1(11Z)); CL(12:0/15:1(11Z)/15:1(9Z)/28:1(9Z)); CL(12:0/15:1(11Z)/15:1(9Z)/30:0); CL(12:0/15:1(11Z)/16:0/23:1(11Z)); CL(12:0/15:1(11Z)/16:0/23:1(9Z)); CL(12:0/15:1(11Z)/16:0/25:0); CL(12:0/15:1(11Z)/16:0/25:1(11Z)); CL(12:0/15:1(11Z)/16:0/25:1(9Z)); CL(12:0/15:1(11Z)/16:0/27:0); CL(12:0/15:1(11Z)/16:0/27:1(11Z)); CL(12:0/15:1(11Z)/16:0/27:1(9Z)); CL(12:0/15:1(11Z)/16:0/29:0); CL(12:0/15:1(11Z)/16:1(11Z)/23:1(11Z)); CL(12:0/15:1(11Z)/16:1(11Z)/23:1(9Z)); CL(12:0/15:1(11Z)/16:1(11Z)/25:0); CL(12:0/15:1(11Z)/16:1(11Z)/25:1(11Z)); CL(12:0/15:1(11Z)/16:1(11Z)/25:1(9Z)); CL(12:0/15:1(11Z)/16:1(11Z)/27:0); CL(12:0/15:1(11Z)/16:1(11Z)/27:1(11Z)); CL(12:0/15:1(11Z)/16:1(11Z)/27:1(9Z)); CL(12:0/15:1(11Z)/16:1(11Z)/29:0); CL(12:0/15:1(11Z)/16:1(9Z)/23:1(11Z)); CL(12:0/15:1(11Z)/16:1(9Z)/23:1(9Z)); CL(12:0/15:1(11Z)/16:1(9Z)/25:0); CL(12:0/15:1(11Z)/16:1(9Z)/25:1(11Z)); CL(12:0/15:1(11Z)/16:1(9Z)/25:1(9Z)); CL(12:0/15:1(11Z)/16:1(9Z)/27:0); CL(12:0/15:1(11Z)/16:1(9Z)/27:1(11Z)); CL(12:0/15:1(11Z)/16:1(9Z)/27:1(9Z)); CL(12:0/15:1(11Z)/16:1(9Z)/29:0); CL(12:0/15:1(11Z)/18:0/23:1(11Z)); CL(12:0/15:1(11Z)/18:0/23:1(9Z)); CL(12:0/15:1(11Z)/18:0/25:0); CL(12:0/15:1(11Z)/18:0/25:1(11Z)); CL(12:0/15:1(11Z)/18:0/25:1(9Z)); CL(12:0/15:1(11Z)/18:0/27:0); CL(12:0/15:1(11Z)/18:0/27:1(11Z)); CL(12:0/15:1(11Z)/18:0/27:1(9Z)); CL(12:0/15:1(11Z)/18:1(11Z)/23:1(11Z)); CL(12:0/15:1(11Z)/18:1(11Z)/23:1(9Z)); CL(12:0/15:1(11Z)/18:1(11Z)/25:0); CL(12:0/15:1(11Z)/18:1(11Z)/25:1(11Z)); CL(12:0/15:1(11Z)/18:1(11Z)/25:1(9Z)); CL(12:0/15:1(11Z)/18:1(11Z)/27:0); CL(12:0/15:1(11Z)/18:1(11Z)/27:1(11Z)); CL(12:0/15:1(11Z)/18:1(11Z)/27:1(9Z)); CL(12:0/15:1(11Z)/18:1(9Z)/23:1(11Z)); CL(12:0/15:1(11Z)/18:1(9Z)/23:1(9Z)); CL(12:0/15:1(11Z)/18:1(9Z)/25:0); CL(12:0/15:1(11Z)/18:1(9Z)/25:1(11Z)); CL(12:0/15:1(11Z)/18:1(9Z)/25:1(9Z)); CL(12:0/15:1(11Z)/18:1(9Z)/27:0); CL(12:0/15:1(11Z)/18:1(9Z)/27:1(11Z)); CL(12:0/15:1(11Z)/18:1(9Z)/27:1(9Z)); CL(12:0/15:1(11Z)/20:0/23:1(11Z)); CL(12:0/15:1(11Z)/20:0/23:1(9Z)); CL(12:0/15:1(11Z)/20:0/25:0); CL(12:0/15:1(11Z)/20:0/25:1(11Z)); CL(12:0/15:1(11Z)/20:0/25:1(9Z)); CL(12:0/15:1(11Z)/20:1(11Z)/23:1(11Z)); CL(12:0/15:1(11Z)/20:1(11Z)/23:1(9Z)); CL(12:0/15:1(11Z)/20:1(11Z)/25:0); CL(12:0/15:1(11Z)/20:1(11Z)/25:1(11Z)); CL(12:0/15:1(11Z)/20:1(11Z)/25:1(9Z)); CL(12:0/15:1(11Z)/20:1(13Z)/23:1(11Z)); CL(12:0/15:1(11Z)/20:1(13Z)/23:1(9Z)); CL(12:0/15:1(11Z)/20:1(13Z)/25:0); CL(12:0/15:1(11Z)/20:1(13Z)/25:1(11Z)); CL(12:0/15:1(11Z)/20:1(13Z)/25:1(9Z)); CL(12:0/15:1(11Z)/22:0/23:1(11Z)); CL(12:0/15:1(11Z)/22:0/23:1(9Z)); CL(12:0/15:1(11Z)/22:1(11Z)/23:1(11Z)); CL(12:0/15:1(11Z)/22:1(11Z)/23:1(9Z)); CL(12:0/15:1(11Z)/22:1(9Z)/23:1(11Z)); CL(12:0/15:1(11Z)/22:1(9Z)/23:1(9Z)); CL(12:0/15:1(9Z)/15:1(11Z)/18:0); CL(12:0/15:1(9Z)/15:1(11Z)/18:1(11Z)); CL(12:0/15:1(9Z)/15:1(11Z)/18:1(9Z)); CL(12:0/15:1(9Z)/15:1(11Z)/20:0); CL(12:0/15:1(9Z)/15:1(11Z)/20:1(11Z)); CL(12:0/15:1(9Z)/15:1(11Z)/20:1(13Z)); CL(12:0/15:1(9Z)/15:1(11Z)/22:0); CL(12:0/15:1(9Z)/15:1(11Z)/22:1(11Z)); CL(12:0/15:1(9Z)/15:1(11Z)/22:1(9Z)); CL(12:0/15:1(9Z)/15:1(11Z)/24:0); CL(12:0/15:1(9Z)/15:1(11Z)/24:1(11Z)); CL(12:0/15:1(9Z)/15:1(11Z)/24:1(9Z)); CL(12:0/15:1(9Z)/15:1(11Z)/26:0); CL(12:0/15:1(9Z)/15:1(11Z)/26:1(11Z)); CL(12:0/15:1(9Z)/15:1(11Z)/26:1(9Z)); CL(12:0/15:1(9Z)/15:1(11Z)/28:0); CL(12:0/15:1(9Z)/15:1(11Z)/28:1(11Z)); CL(12:0/15:1(9Z)/15:1(11Z)/28:1(9Z)); CL(12:0/15:1(9Z)/15:1(11Z)/30:0); CL(12:0/15:1(9Z)/15:1(9Z)/18:0); CL(12:0/15:1(9Z)/15:1(9Z)/18:1(11Z)); CL(12:0/15:1(9Z)/15:1(9Z)/18:1(9Z)); CL(12:0/15:1(9Z)/15:1(9Z)/20:0); CL(12:0/15:1(9Z)/15:1(9Z)/20:1(11Z)); CL(12:0/15:1(9Z)/15:1(9Z)/20:1(13Z)); CL(12:0/15:1(9Z)/15:1(9Z)/22:0); CL(12:0/15:1(9Z)/15:1(9Z)/22:1(11Z)); CL(12:0/15:1(9Z)/15:1(9Z)/22:1(9Z)); CL(12:0/15:1(9Z)/15:1(9Z)/24:0); CL(12:0/15:1(9Z)/15:1(9Z)/24:1(11Z)); CL(12:0/15:1(9Z)/15:1(9Z)/24:1(9Z)); CL(12:0/15:1(9Z)/15:1(9Z)/26:0); CL(12:0/15:1(9Z)/15:1(9Z)/26:1(11Z)); CL(12:0/15:1(9Z)/15:1(9Z)/26:1(9Z)); CL(12:0/15:1(9Z)/15:1(9Z)/28:0); CL(12:0/15:1(9Z)/15:1(9Z)/28:1(11Z)); CL(12:0/15:1(9Z)/15:1(9Z)/28:1(9Z)); CL(12:0/15:1(9Z)/15:1(9Z)/30:0); CL(12:0/15:1(9Z)/16:0/23:1(11Z)); CL(12:0/15:1(9Z)/16:0/23:1(9Z)); CL(12:0/15:1(9Z)/16:0/25:0); CL(12:0/15:1(9Z)/16:0/25:1(11Z)); CL(12:0/15:1(9Z)/16:0/25:1(9Z)); CL(12:0/15:1(9Z)/16:0/27:0); CL(12:0/15:1(9Z)/16:0/27:1(11Z)); CL(12:0/15:1(9Z)/16:0/27:1(9Z)); CL(12:0/15:1(9Z)/16:0/29:0); CL(12:0/15:1(9Z)/16:1(11Z)/23:1(11Z)); CL(12:0/15:1(9Z)/16:1(11Z)/23:1(9Z)); CL(12:0/15:1(9Z)/16:1(11Z)/25:0); CL(12:0/15:1(9Z)/16:1(11Z)/25:1(11Z)); CL(12:0/15:1(9Z)/16:1(11Z)/25:1(9Z)); CL(12:0/15:1(9Z)/16:1(11Z)/27:0); CL(12:0/15:1(9Z)/16:1(11Z)/27:1(11Z)); CL(12:0/15:1(9Z)/16:1(11Z)/27:1(9Z)); CL(12:0/15:1(9Z)/16:1(11Z)/29:0); CL(12:0/15:1(9Z)/16:1(9Z)/23:1(11Z)); CL(12:0/15:1(9Z)/16:1(9Z)/23:1(9Z)); CL(12:0/15:1(9Z)/16:1(9Z)/25:0); CL(12:0/15:1(9Z)/16:1(9Z)/25:1(11Z)); CL(12:0/15:1(9Z)/16:1(9Z)/25:1(9Z)); CL(12:0/15:1(9Z)/16:1(9Z)/27:0); CL(12:0/15:1(9Z)/16:1(9Z)/27:1(11Z)); CL(12:0/15:1(9Z)/16:1(9Z)/27:1(9Z)); CL(12:0/15:1(9Z)/16:1(9Z)/29:0); CL(12:0/15:1(9Z)/18:0/23:1(11Z)); CL(12:0/15:1(9Z)/18:0/23:1(9Z)); CL(12:0/15:1(9Z)/18:0/25:0); CL(12:0/15:1(9Z)/18:0/25:1(11Z)); CL(12:0/15:1(9Z)/18:0/25:1(9Z)); CL(12:0/15:1(9Z)/18:0/27:0); CL(12:0/15:1(9Z)/18:0/27:1(11Z)); CL(12:0/15:1(9Z)/18:0/27:1(9Z)); CL(12:0/15:1(9Z)/18:1(11Z)/23:1(11Z)); CL(12:0/15:1(9Z)/18:1(11Z)/23:1(9Z)); CL(12:0/15:1(9Z)/18:1(11Z)/25:0); CL(12:0/15:1(9Z)/18:1(11Z)/25:1(11Z)); CL(12:0/15:1(9Z)/18:1(11Z)/25:1(9Z)); CL(12:0/15:1(9Z)/18:1(11Z)/27:0); CL(12:0/15:1(9Z)/18:1(11Z)/27:1(11Z)); CL(12:0/15:1(9Z)/18:1(11Z)/27:1(9Z)); CL(12:0/15:1(9Z)/18:1(9Z)/23:1(11Z)); CL(12:0/15:1(9Z)/18:1(9Z)/23:1(9Z)); CL(12:0/15:1(9Z)/18:1(9Z)/25:0); CL(12:0/15:1(9Z)/18:1(9Z)/25:1(11Z)); CL(12:0/15:1(9Z)/18:1(9Z)/25:1(9Z)); CL(12:0/15:1(9Z)/18:1(9Z)/27:0); CL(12:0/15:1(9Z)/18:1(9Z)/27:1(11Z)); CL(12:0/15:1(9Z)/18:1(9Z)/27:1(9Z)); CL(12:0/15:1(9Z)/20:0/23:1(11Z)); CL(12:0/15:1(9Z)/20:0/23:1(9Z)); CL(12:0/15:1(9Z)/20:0/25:0); CL(12:0/15:1(9Z)/20:0/25:1(11Z)); CL(12:0/15:1(9Z)/20:0/25:1(9Z)); CL(12:0/15:1(9Z)/20:1(11Z)/23:1(11Z)); CL(12:0/15:1(9Z)/20:1(11Z)/23:1(9Z)); CL(12:0/15:1(9Z)/20:1(11Z)/25:0); CL(12:0/15:1(9Z)/20:1(11Z)/25:1(11Z)); CL(12:0/15:1(9Z)/20:1(11Z)/25:1(9Z)); CL(12:0/15:1(9Z)/20:1(13Z)/23:1(11Z)); CL(12:0/15:1(9Z)/20:1(13Z)/23:1(9Z)); CL(12:0/15:1(9Z)/20:1(13Z)/25:0); CL(12:0/15:1(9Z)/20:1(13Z)/25:1(11Z)); CL(12:0/15:1(9Z)/20:1(13Z)/25:1(9Z)); CL(12:0/15:1(9Z)/22:0/23:1(11Z)); CL(12:0/15:1(9Z)/22:0/23:1(9Z)); CL(12:0/15:1(9Z)/22:1(11Z)/23:1(11Z)); CL(12:0/15:1(9Z)/22:1(11Z)/23:1(9Z)); CL(12:0/15:1(9Z)/22:1(9Z)/23:1(11Z)); CL(12:0/15:1(9Z)/22:1(9Z)/23:1(9Z)); CL(12:0/16:0/16:0/16:0); CL(12:0/16:0/16:0/16:1(11Z)); CL(12:0/16:0/16:0/16:1(9Z)); CL(12:0/16:0/16:0/18:0); CL(12:0/16:0/16:0/18:1(11Z)); CL(12:0/16:0/16:0/18:1(9Z)); CL(12:0/16:0/16:0/20:0); CL(12:0/16:0/16:0/20:1(11Z)); CL(12:0/16:0/16:0/20:1(13Z)); CL(12:0/16:0/16:0/22:0); CL(12:0/16:0/16:0/22:1(11Z)); CL(12:0/16:0/16:0/22:1(9Z)); CL(12:0/16:0/16:0/24:0); CL(12:0/16:0/16:0/24:1(11Z)); CL(12:0/16:0/16:0/24:1(9Z)); CL(12:0/16:0/16:0/26:0); CL(12:0/16:0/16:0/26:1(11Z)); CL(12:0/16:0/16:0/26:1(9Z)); CL(12:0/16:0/16:0/28:0); CL(12:0/16:0/16:0/28:1(11Z)); CL(12:0/16:0/16:0/28:1(9Z)); CL(12:0/16:0/16:1(11Z)/16:1(11Z)); CL(12:0/16:0/16:1(11Z)/16:1(9Z)); CL(12:0/16:0/16:1(11Z)/18:0); CL(12:0/16:0/16:1(11Z)/18:1(11Z)); CL(12:0/16:0/16:1(11Z)/18:1(9Z)); CL(12:0/16:0/16:1(11Z)/20:0); CL(12:0/16:0/16:1(11Z)/20:1(11Z)); CL(12:0/16:0/16:1(11Z)/20:1(13Z)); CL(12:0/16:0/16:1(11Z)/22:0); CL(12:0/16:0/16:1(11Z)/22:1(11Z)); CL(12:0/16:0/16:1(11Z)/22:1(9Z)); CL(12:0/16:0/16:1(11Z)/24:0); CL(12:0/16:0/16:1(11Z)/24:1(11Z)); CL(12:0/16:0/16:1(11Z)/24:1(9Z)); CL(12:0/16:0/16:1(11Z)/26:0); CL(12:0/16:0/16:1(11Z)/26:1(11Z)); CL(12:0/16:0/16:1(11Z)/26:1(9Z)); CL(12:0/16:0/16:1(11Z)/28:0); CL(12:0/16:0/16:1(11Z)/28:1(11Z)); CL(12:0/16:0/16:1(11Z)/28:1(9Z)); CL(12:0/16:0/16:1(9Z)/16:1(11Z)); CL(12:0/16:0/16:1(9Z)/16:1(9Z)); CL(12:0/16:0/16:1(9Z)/18:0); CL(12:0/16:0/16:1(9Z)/18:1(11Z)); CL(12:0/16:0/16:1(9Z)/18:1(9Z)); CL(12:0/16:0/16:1(9Z)/20:0); CL(12:0/16:0/16:1(9Z)/20:1(11Z)); CL(12:0/16:0/16:1(9Z)/20:1(13Z)); CL(12:0/16:0/16:1(9Z)/22:0); CL(12:0/16:0/16:1(9Z)/22:1(11Z)); CL(12:0/16:0/16:1(9Z)/22:1(9Z)); CL(12:0/16:0/16:1(9Z)/24:0); CL(12:0/16:0/16:1(9Z)/24:1(11Z)); CL(12:0/16:0/16:1(9Z)/24:1(9Z)); CL(12:0/16:0/16:1(9Z)/26:0); CL(12:0/16:0/16:1(9Z)/26:1(11Z)); CL(12:0/16:0/16:1(9Z)/26:1(9Z)); CL(12:0/16:0/16:1(9Z)/28:0); CL(12:0/16:0/16:1(9Z)/28:1(11Z)); CL(12:0/16:0/16:1(9Z)/28:1(9Z)); CL(12:0/16:0/18:0/18:0); CL(12:0/16:0/18:0/18:1(11Z)); CL(12:0/16:0/18:0/18:1(9Z)); CL(12:0/16:0/18:0/20:0); CL(12:0/16:0/18:0/20:1(11Z)); CL(12:0/16:0/18:0/20:1(13Z)); CL(12:0/16:0/18:0/22:0); CL(12:0/16:0/18:0/22:1(11Z)); CL(12:0/16:0/18:0/22:1(9Z)); CL(12:0/16:0/18:0/24:0); CL(12:0/16:0/18:0/24:1(11Z)); CL(12:0/16:0/18:0/24:1(9Z)); CL(12:0/16:0/18:0/26:0); CL(12:0/16:0/18:0/26:1(11Z)); CL(12:0/16:0/18:0/26:1(9Z)); CL(12:0/16:0/18:1(11Z)/18:1(11Z)); CL(12:0/16:0/18:1(11Z)/18:1(9Z)); CL(12:0/16:0/18:1(11Z)/20:0); CL(12:0/16:0/18:1(11Z)/20:1(11Z)); CL(12:0/16:0/18:1(11Z)/20:1(13Z)); CL(12:0/16:0/18:1(11Z)/22:0); CL(12:0/16:0/18:1(11Z)/22:1(11Z)); CL(12:0/16:0/18:1(11Z)/22:1(9Z)); CL(12:0/16:0/18:1(11Z)/24:0); CL(12:0/16:0/18:1(11Z)/24:1(11Z)); CL(12:0/16:0/18:1(11Z)/24:1(9Z)); CL(12:0/16:0/18:1(11Z)/26:0); CL(12:0/16:0/18:1(11Z)/26:1(11Z)); CL(12:0/16:0/18:1(11Z)/26:1(9Z)); CL(12:0/16:0/18:1(9Z)/18:1(11Z)); CL(12:0/16:0/18:1(9Z)/18:1(9Z)); CL(12:0/16:0/18:1(9Z)/20:0); CL(12:0/16:0/18:1(9Z)/20:1(11Z)); CL(12:0/16:0/18:1(9Z)/20:1(13Z)); CL(12:0/16:0/18:1(9Z)/22:0); CL(12:0/16:0/18:1(9Z)/22:1(11Z)); CL(12:0/16:0/18:1(9Z)/22:1(9Z)); CL(12:0/16:0/18:1(9Z)/24:0); CL(12:0/16:0/18:1(9Z)/24:1(11Z)); CL(12:0/16:0/18:1(9Z)/24:1(9Z)); CL(12:0/16:0/18:1(9Z)/26:0); CL(12:0/16:0/18:1(9Z)/26:1(11Z)); CL(12:0/16:0/18:1(9Z)/26:1(9Z)); CL(12:0/16:0/20:0/20:0); CL(12:0/16:0/20:0/20:1(11Z)); CL(12:0/16:0/20:0/20:1(13Z)); CL(12:0/16:0/20:0/22:0); CL(12:0/16:0/20:0/22:1(11Z)); CL(12:0/16:0/20:0/22:1(9Z)); CL(12:0/16:0/20:0/24:0); CL(12:0/16:0/20:0/24:1(11Z)); CL(12:0/16:0/20:0/24:1(9Z)); CL(12:0/16:0/20:1(11Z)/20:1(11Z)); CL(12:0/16:0/20:1(11Z)/20:1(13Z)); CL(12:0/16:0/20:1(11Z)/22:0); CL(12:0/16:0/20:1(11Z)/22:1(11Z)); CL(12:0/16:0/20:1(11Z)/22:1(9Z)); CL(12:0/16:0/20:1(11Z)/24:0); CL(12:0/16:0/20:1(11Z)/24:1(11Z)); CL(12:0/16:0/20:1(11Z)/24:1(9Z)); CL(12:0/16:0/20:1(13Z)/20:1(11Z)); CL(12:0/16:0/20:1(13Z)/20:1(13Z)); CL(12:0/16:0/20:1(13Z)/22:0); CL(12:0/16:0/20:1(13Z)/22:1(11Z)); CL(12:0/16:0/20:1(13Z)/22:1(9Z)); CL(12:0/16:0/20:1(13Z)/24:0); CL(12:0/16:0/20:1(13Z)/24:1(11Z)); CL(12:0/16:0/20:1(13Z)/24:1(9Z)); CL(12:0/16:0/22:0/22:0); CL(12:0/16:0/22:0/22:1(11Z)); CL(12:0/16:0/22:0/22:1(9Z)); CL(12:0/16:0/22:1(11Z)/22:1(11Z)); CL(12:0/16:0/22:1(11Z)/22:1(9Z)); CL(12:0/16:0/22:1(9Z)/22:1(11Z)); CL(12:0/16:0/22:1(9Z)/22:1(9Z)); CL(12:0/16:1(11Z)/16:1(11Z)/16:1(11Z)); CL(12:0/16:1(11Z)/16:1(11Z)/16:1(9Z)); CL(12:0/16:1(11Z)/16:1(11Z)/18:0); CL(12:0/16:1(11Z)/16:1(11Z)/18:1(11Z)); CL(12:0/16:1(11Z)/16:1(11Z)/18:1(9Z)); CL(12:0/16:1(11Z)/16:1(11Z)/20:0); CL(12:0/16:1(11Z)/16:1(11Z)/20:1(11Z)); CL(12:0/16:1(11Z)/16:1(11Z)/20:1(13Z)); CL(12:0/16:1(11Z)/16:1(11Z)/22:0); CL(12:0/16:1(11Z)/16:1(11Z)/22:1(11Z)); CL(12:0/16:1(11Z)/16:1(11Z)/22:1(9Z)); CL(12:0/16:1(11Z)/16:1(11Z)/24:0); CL(12:0/16:1(11Z)/16:1(11Z)/24:1(11Z)); CL(12:0/16:1(11Z)/16:1(11Z)/24:1(9Z)); CL(12:0/16:1(11Z)/16:1(11Z)/26:0); CL(12:0/16:1(11Z)/16:1(11Z)/26:1(11Z)); CL(12:0/16:1(11Z)/16:1(11Z)/26:1(9Z)); CL(12:0/16:1(11Z)/16:1(11Z)/28:0); CL(12:0/16:1(11Z)/16:1(11Z)/28:1(11Z)); CL(12:0/16:1(11Z)/16:1(11Z)/28:1(9Z)); CL(12:0/16:1(11Z)/16:1(9Z)/16:1(11Z)); CL(12:0/16:1(11Z)/16:1(9Z)/16:1(9Z)); CL(12:0/16:1(11Z)/16:1(9Z)/18:0); CL(12:0/16:1(11Z)/16:1(9Z)/18:1(11Z)); CL(12:0/16:1(11Z)/16:1(9Z)/18:1(9Z)); CL(12:0/16:1(11Z)/16:1(9Z)/20:0); CL(12:0/16:1(11Z)/16:1(9Z)/20:1(11Z)); CL(12:0/16:1(11Z)/16:1(9Z)/20:1(13Z)); CL(12:0/16:1(11Z)/16:1(9Z)/22:0); CL(12:0/16:1(11Z)/16:1(9Z)/22:1(11Z)); CL(12:0/16:1(11Z)/16:1(9Z)/22:1(9Z)); CL(12:0/16:1(11Z)/16:1(9Z)/24:0); CL(12:0/16:1(11Z)/16:1(9Z)/24:1(11Z)); CL(12:0/16:1(11Z)/16:1(9Z)/24:1(9Z)); CL(12:0/16:1(11Z)/16:1(9Z)/26:0); CL(12:0/16:1(11Z)/16:1(9Z)/26:1(11Z)); CL(12:0/16:1(11Z)/16:1(9Z)/26:1(9Z)); CL(12:0/16:1(11Z)/16:1(9Z)/28:0); CL(12:0/16:1(11Z)/16:1(9Z)/28:1(11Z)); CL(12:0/16:1(11Z)/16:1(9Z)/28:1(9Z)); CL(12:0/16:1(11Z)/18:0/18:0); CL(12:0/16:1(11Z)/18:0/18:1(11Z)); CL(12:0/16:1(11Z)/18:0/18:1(9Z)); CL(12:0/16:1(11Z)/18:0/20:0); CL(12:0/16:1(11Z)/18:0/20:1(11Z)); CL(12:0/16:1(11Z)/18:0/20:1(13Z)); CL(12:0/16:1(11Z)/18:0/22:0); CL(12:0/16:1(11Z)/18:0/22:1(11Z)); CL(12:0/16:1(11Z)/18:0/22:1(9Z)); CL(12:0/16:1(11Z)/18:0/24:0); CL(12:0/16:1(11Z)/18:0/24:1(11Z)); CL(12:0/16:1(11Z)/18:0/24:1(9Z)); CL(12:0/16:1(11Z)/18:0/26:0); CL(12:0/16:1(11Z)/18:0/26:1(11Z)); CL(12:0/16:1(11Z)/18:0/26:1(9Z)); CL(12:0/16:1(11Z)/18:1(11Z)/18:1(11Z)); CL(12:0/16:1(11Z)/18:1(11Z)/18:1(9Z)); CL(12:0/16:1(11Z)/18:1(11Z)/20:0); CL(12:0/16:1(11Z)/18:1(11Z)/20:1(11Z)); CL(12:0/16:1(11Z)/18:1(11Z)/20:1(13Z)); CL(12:0/16:1(11Z)/18:1(11Z)/22:0); CL(12:0/16:1(11Z)/18:1(11Z)/22:1(11Z)); CL(12:0/16:1(11Z)/18:1(11Z)/22:1(9Z)); CL(12:0/16:1(11Z)/18:1(11Z)/24:0); CL(12:0/16:1(11Z)/18:1(11Z)/24:1(11Z)); CL(12:0/16:1(11Z)/18:1(11Z)/24:1(9Z)); CL(12:0/16:1(11Z)/18:1(11Z)/26:0); CL(12:0/16:1(11Z)/18:1(11Z)/26:1(11Z)); CL(12:0/16:1(11Z)/18:1(11Z)/26:1(9Z)); CL(12:0/16:1(11Z)/18:1(9Z)/18:1(11Z)); CL(12:0/16:1(11Z)/18:1(9Z)/18:1(9Z)); CL(12:0/16:1(11Z)/18:1(9Z)/20:0); CL(12:0/16:1(11Z)/18:1(9Z)/20:1(11Z)); CL(12:0/16:1(11Z)/18:1(9Z)/20:1(13Z)); CL(12:0/16:1(11Z)/18:1(9Z)/22:0); CL(12:0/16:1(11Z)/18:1(9Z)/22:1(11Z)); CL(12:0/16:1(11Z)/18:1(9Z)/22:1(9Z)); CL(12:0/16:1(11Z)/18:1(9Z)/24:0); CL(12:0/16:1(11Z)/18:1(9Z)/24:1(11Z)); CL(12:0/16:1(11Z)/18:1(9Z)/24:1(9Z)); CL(12:0/16:1(11Z)/18:1(9Z)/26:0); CL(12:0/16:1(11Z)/18:1(9Z)/26:1(11Z)); CL(12:0/16:1(11Z)/18:1(9Z)/26:1(9Z)); CL(12:0/16:1(11Z)/20:0/20:0); CL(12:0/16:1(11Z)/20:0/20:1(11Z)); CL(12:0/16:1(11Z)/20:0/20:1(13Z)); CL(12:0/16:1(11Z)/20:0/22:0); CL(12:0/16:1(11Z)/20:0/22:1(11Z)); CL(12:0/16:1(11Z)/20:0/22:1(9Z)); CL(12:0/16:1(11Z)/20:0/24:0); CL(12:0/16:1(11Z)/20:0/24:1(11Z)); CL(12:0/16:1(11Z)/20:0/24:1(9Z)); CL(12:0/16:1(11Z)/20:1(11Z)/20:1(11Z)); CL(12:0/16:1(11Z)/20:1(11Z)/20:1(13Z)); CL(12:0/16:1(11Z)/20:1(11Z)/22:0); CL(12:0/16:1(11Z)/20:1(11Z)/22:1(11Z)); CL(12:0/16:1(11Z)/20:1(11Z)/22:1(9Z)); CL(12:0/16:1(11Z)/20:1(11Z)/24:0); CL(12:0/16:1(11Z)/20:1(11Z)/24:1(11Z)); CL(12:0/16:1(11Z)/20:1(11Z)/24:1(9Z)); CL(12:0/16:1(11Z)/20:1(13Z)/20:1(11Z)); CL(12:0/16:1(11Z)/20:1(13Z)/20:1(13Z)); CL(12:0/16:1(11Z)/20:1(13Z)/22:0); CL(12:0/16:1(11Z)/20:1(13Z)/22:1(11Z)); CL(12:0/16:1(11Z)/20:1(13Z)/22:1(9Z)); CL(12:0/16:1(11Z)/20:1(13Z)/24:0); CL(12:0/16:1(11Z)/20:1(13Z)/24:1(11Z)); CL(12:0/16:1(11Z)/20:1(13Z)/24:1(9Z)); CL(12:0/16:1(11Z)/22:0/22:0); CL(12:0/16:1(11Z)/22:0/22:1(11Z)); CL(12:0/16:1(11Z)/22:0/22:1(9Z)); CL(12:0/16:1(11Z)/22:1(11Z)/22:1(11Z)); CL(12:0/16:1(11Z)/22:1(11Z)/22:1(9Z)); CL(12:0/16:1(11Z)/22:1(9Z)/22:1(11Z)); CL(12:0/16:1(11Z)/22:1(9Z)/22:1(9Z)); CL(12:0/16:1(9Z)/16:1(11Z)/16:1(11Z)); CL(12:0/16:1(9Z)/16:1(11Z)/16:1(9Z)); CL(12:0/16:1(9Z)/16:1(11Z)/18:0); CL(12:0/16:1(9Z)/16:1(11Z)/18:1(11Z)); CL(12:0/16:1(9Z)/16:1(11Z)/18:1(9Z)); CL(12:0/16:1(9Z)/16:1(11Z)/20:0); CL(12:0/16:1(9Z)/16:1(11Z)/20:1(11Z)); CL(12:0/16:1(9Z)/16:1(11Z)/20:1(13Z)); CL(12:0/16:1(9Z)/16:1(11Z)/22:0); CL(12:0/16:1(9Z)/16:1(11Z)/22:1(11Z)); CL(12:0/16:1(9Z)/16:1(11Z)/22:1(9Z)); CL(12:0/16:1(9Z)/16:1(11Z)/24:0); CL(12:0/16:1(9Z)/16:1(11Z)/24:1(11Z)); CL(12:0/16:1(9Z)/16:1(11Z)/24:1(9Z)); CL(12:0/16:1(9Z)/16:1(11Z)/26:0); CL(12:0/16:1(9Z)/16:1(11Z)/26:1(11Z)); CL(12:0/16:1(9Z)/16:1(11Z)/26:1(9Z)); CL(12:0/16:1(9Z)/16:1(11Z)/28:0); CL(12:0/16:1(9Z)/16:1(11Z)/28:1(11Z)); CL(12:0/16:1(9Z)/16:1(11Z)/28:1(9Z)); CL(12:0/16:1(9Z)/16:1(9Z)/16:1(11Z)); CL(12:0/16:1(9Z)/16:1(9Z)/16:1(9Z)); CL(12:0/16:1(9Z)/16:1(9Z)/18:0); CL(12:0/16:1(9Z)/16:1(9Z)/18:1(11Z)); CL(12:0/16:1(9Z)/16:1(9Z)/18:1(9Z)); CL(12:0/16:1(9Z)/16:1(9Z)/20:0); CL(12:0/16:1(9Z)/16:1(9Z)/20:1(11Z)); CL(12:0/16:1(9Z)/16:1(9Z)/20:1(13Z)); CL(12:0/16:1(9Z)/16:1(9Z)/22:0); CL(12:0/16:1(9Z)/16:1(9Z)/22:1(11Z)); CL(12:0/16:1(9Z)/16:1(9Z)/22:1(9Z)); CL(12:0/16:1(9Z)/16:1(9Z)/24:0); CL(12:0/16:1(9Z)/16:1(9Z)/24:1(11Z)); CL(12:0/16:1(9Z)/16:1(9Z)/24:1(9Z)); CL(12:0/16:1(9Z)/16:1(9Z)/26:0); CL(12:0/16:1(9Z)/16:1(9Z)/26:1(11Z)); CL(12:0/16:1(9Z)/16:1(9Z)/26:1(9Z)); CL(12:0/16:1(9Z)/16:1(9Z)/28:0); CL(12:0/16:1(9Z)/16:1(9Z)/28:1(11Z)); CL(12:0/16:1(9Z)/16:1(9Z)/28:1(9Z)); CL(12:0/16:1(9Z)/18:0/18:0); CL(12:0/16:1(9Z)/18:0/18:1(11Z)); CL(12:0/16:1(9Z)/18:0/18:1(9Z)); CL(12:0/16:1(9Z)/18:0/20:0); CL(12:0/16:1(9Z)/18:0/20:1(11Z)); CL(12:0/16:1(9Z)/18:0/20:1(13Z)); CL(12:0/16:1(9Z)/18:0/22:0); CL(12:0/16:1(9Z)/18:0/22:1(11Z)); CL(12:0/16:1(9Z)/18:0/22:1(9Z)); CL(12:0/16:1(9Z)/18:0/24:0); CL(12:0/16:1(9Z)/18:0/24:1(11Z)); CL(12:0/16:1(9Z)/18:0/24:1(9Z)); CL(12:0/16:1(9Z)/18:0/26:0); CL(12:0/16:1(9Z)/18:0/26:1(11Z)); CL(12:0/16:1(9Z)/18:0/26:1(9Z)); CL(12:0/16:1(9Z)/18:1(11Z)/18:1(11Z)); CL(12:0/16:1(9Z)/18:1(11Z)/18:1(9Z)); CL(12:0/16:1(9Z)/18:1(11Z)/20:0); CL(12:0/16:1(9Z)/18:1(11Z)/20:1(11Z)); CL(12:0/16:1(9Z)/18:1(11Z)/20:1(13Z)); CL(12:0/16:1(9Z)/18:1(11Z)/22:0); CL(12:0/16:1(9Z)/18:1(11Z)/22:1(11Z)); CL(12:0/16:1(9Z)/18:1(11Z)/22:1(9Z)); CL(12:0/16:1(9Z)/18:1(11Z)/24:0); CL(12:0/16:1(9Z)/18:1(11Z)/24:1(11Z)); CL(12:0/16:1(9Z)/18:1(11Z)/24:1(9Z)); CL(12:0/16:1(9Z)/18:1(11Z)/26:0); CL(12:0/16:1(9Z)/18:1(11Z)/26:1(11Z)); CL(12:0/16:1(9Z)/18:1(11Z)/26:1(9Z)); CL(12:0/16:1(9Z)/18:1(9Z)/18:1(11Z)); CL(12:0/16:1(9Z)/18:1(9Z)/18:1(9Z)); CL(12:0/16:1(9Z)/18:1(9Z)/20:0); CL(12:0/16:1(9Z)/18:1(9Z)/20:1(11Z)); CL(12:0/16:1(9Z)/18:1(9Z)/20:1(13Z)); CL(12:0/16:1(9Z)/18:1(9Z)/22:0); CL(12:0/16:1(9Z)/18:1(9Z)/22:1(11Z)); CL(12:0/16:1(9Z)/18:1(9Z)/22:1(9Z)); CL(12:0/16:1(9Z)/18:1(9Z)/24:0); CL(12:0/16:1(9Z)/18:1(9Z)/24:1(11Z)); CL(12:0/16:1(9Z)/18:1(9Z)/24:1(9Z)); CL(12:0/16:1(9Z)/18:1(9Z)/26:0); CL(12:0/16:1(9Z)/18:1(9Z)/26:1(11Z)); CL(12:0/16:1(9Z)/18:1(9Z)/26:1(9Z)); CL(12:0/16:1(9Z)/20:0/20:0); CL(12:0/16:1(9Z)/20:0/20:1(11Z)); CL(12:0/16:1(9Z)/20:0/20:1(13Z)); CL(12:0/16:1(9Z)/20:0/22:0); CL(12:0/16:1(9Z)/20:0/22:1(11Z)); CL(12:0/16:1(9Z)/20:0/22:1(9Z)); CL(12:0/16:1(9Z)/20:0/24:0); CL(12:0/16:1(9Z)/20:0/24:1(11Z)); CL(12:0/16:1(9Z)/20:0/24:1(9Z)); CL(12:0/16:1(9Z)/20:1(11Z)/20:1(11Z)); CL(12:0/16:1(9Z)/20:1(11Z)/20:1(13Z)); CL(12:0/16:1(9Z)/20:1(11Z)/22:0); CL(12:0/16:1(9Z)/20:1(11Z)/22:1(11Z)); CL(12:0/16:1(9Z)/20:1(11Z)/22:1(9Z)); CL(12:0/16:1(9Z)/20:1(11Z)/24:0); CL(12:0/16:1(9Z)/20:1(11Z)/24:1(11Z)); CL(12:0/16:1(9Z)/20:1(11Z)/24:1(9Z)); CL(12:0/16:1(9Z)/20:1(13Z)/20:1(11Z)); CL(12:0/16:1(9Z)/20:1(13Z)/20:1(13Z)); CL(12:0/16:1(9Z)/20:1(13Z)/22:0); CL(12:0/16:1(9Z)/20:1(13Z)/22:1(11Z)); CL(12:0/16:1(9Z)/20:1(13Z)/22:1(9Z)); CL(12:0/16:1(9Z)/20:1(13Z)/24:0); CL(12:0/16:1(9Z)/20:1(13Z)/24:1(11Z)); CL(12:0/16:1(9Z)/20:1(13Z)/24:1(9Z)); CL(12:0/16:1(9Z)/22:0/22:0); CL(12:0/16:1(9Z)/22:0/22:1(11Z)); CL(12:0/16:1(9Z)/22:0/22:1(9Z)); CL(12:0/16:1(9Z)/22:1(11Z)/22:1(11Z)); CL(12:0/16:1(9Z)/22:1(11Z)/22:1(9Z)); CL(12:0/16:1(9Z)/22:1(9Z)/22:1(11Z)); CL(12:0/16:1(9Z)/22:1(9Z)/22:1(9Z)); CL(12:0/18:0/12:0/18:0); CL(12:0/18:0/18:0/18:0); CL(12:0/18:0/18:0/18:1(11Z)); CL(12:0/18:0/18:0/18:1(9Z)); CL(12:0/18:0/18:0/20:0); CL(12:0/18:0/18:0/20:1(11Z)); CL(12:0/18:0/18:0/20:1(13Z)); CL(12:0/18:0/18:0/22:0); CL(12:0/18:0/18:0/22:1(11Z)); CL(12:0/18:0/18:0/22:1(9Z)); CL(12:0/18:0/18:0/24:0); CL(12:0/18:0/18:0/24:1(11Z)); CL(12:0/18:0/18:0/24:1(9Z)); CL(12:0/18:0/18:1(11Z)/18:1(11Z)); CL(12:0/18:0/18:1(11Z)/18:1(9Z)); CL(12:0/18:0/18:1(11Z)/20:0); CL(12:0/18:0/18:1(11Z)/20:1(11Z)); CL(12:0/18:0/18:1(11Z)/20:1(13Z)); CL(12:0/18:0/18:1(11Z)/22:0); CL(12:0/18:0/18:1(11Z)/22:1(11Z)); CL(12:0/18:0/18:1(11Z)/22:1(9Z)); CL(12:0/18:0/18:1(11Z)/24:0); CL(12:0/18:0/18:1(11Z)/24:1(11Z)); CL(12:0/18:0/18:1(11Z)/24:1(9Z)); CL(12:0/18:0/18:1(9Z)/18:1(11Z)); CL(12:0/18:0/18:1(9Z)/18:1(9Z)); CL(12:0/18:0/18:1(9Z)/20:0); CL(12:0/18:0/18:1(9Z)/20:1(11Z)); CL(12:0/18:0/18:1(9Z)/20:1(13Z)); CL(12:0/18:0/18:1(9Z)/22:0); CL(12:0/18:0/18:1(9Z)/22:1(11Z)); CL(12:0/18:0/18:1(9Z)/22:1(9Z)); CL(12:0/18:0/18:1(9Z)/24:0); CL(12:0/18:0/18:1(9Z)/24:1(11Z)); CL(12:0/18:0/18:1(9Z)/24:1(9Z)); CL(12:0/18:0/20:0/20:0); CL(12:0/18:0/20:0/20:1(11Z)); CL(12:0/18:0/20:0/20:1(13Z)); CL(12:0/18:0/20:0/22:0); CL(12:0/18:0/20:0/22:1(11Z)); CL(12:0/18:0/20:0/22:1(9Z)); CL(12:0/18:0/20:1(11Z)/20:1(11Z)); CL(12:0/18:0/20:1(11Z)/20:1(13Z)); CL(12:0/18:0/20:1(11Z)/22:0); CL(12:0/18:0/20:1(11Z)/22:1(11Z)); CL(12:0/18:0/20:1(11Z)/22:1(9Z)); CL(12:0/18:0/20:1(13Z)/20:1(11Z)); CL(12:0/18:0/20:1(13Z)/20:1(13Z)); CL(12:0/18:0/20:1(13Z)/22:0); CL(12:0/18:0/20:1(13Z)/22:1(11Z)); CL(12:0/18:0/20:1(13Z)/22:1(9Z)); CL(12:0/18:1(11Z)/12:0/18:1(11Z)); CL(12:0/18:1(11Z)/12:0/18:1(9Z)); CL(12:0/18:1(11Z)/18:1(11Z)/18:1(11Z)); CL(12:0/18:1(11Z)/18:1(11Z)/18:1(9Z)); CL(12:0/18:1(11Z)/18:1(11Z)/20:0); CL(12:0/18:1(11Z)/18:1(11Z)/20:1(11Z)); CL(12:0/18:1(11Z)/18:1(11Z)/20:1(13Z)); CL(12:0/18:1(11Z)/18:1(11Z)/22:0); CL(12:0/18:1(11Z)/18:1(11Z)/22:1(11Z)); CL(12:0/18:1(11Z)/18:1(11Z)/22:1(9Z)); CL(12:0/18:1(11Z)/18:1(11Z)/24:0); CL(12:0/18:1(11Z)/18:1(11Z)/24:1(11Z)); CL(12:0/18:1(11Z)/18:1(11Z)/24:1(9Z)); CL(12:0/18:1(11Z)/18:1(9Z)/18:1(11Z)); CL(12:0/18:1(11Z)/18:1(9Z)/18:1(9Z)); CL(12:0/18:1(11Z)/18:1(9Z)/20:0); CL(12:0/18:1(11Z)/18:1(9Z)/20:1(11Z)); CL(12:0/18:1(11Z)/18:1(9Z)/20:1(13Z)); CL(12:0/18:1(11Z)/18:1(9Z)/22:0); CL(12:0/18:1(11Z)/18:1(9Z)/22:1(11Z)); CL(12:0/18:1(11Z)/18:1(9Z)/22:1(9Z)); CL(12:0/18:1(11Z)/18:1(9Z)/24:0); CL(12:0/18:1(11Z)/18:1(9Z)/24:1(11Z)); CL(12:0/18:1(11Z)/18:1(9Z)/24:1(9Z)); CL(12:0/18:1(11Z)/20:0/20:0); CL(12:0/18:1(11Z)/20:0/20:1(11Z)); CL(12:0/18:1(11Z)/20:0/20:1(13Z)); CL(12:0/18:1(11Z)/20:0/22:0); CL(12:0/18:1(11Z)/20:0/22:1(11Z)); CL(12:0/18:1(11Z)/20:0/22:1(9Z)); CL(12:0/18:1(11Z)/20:1(11Z)/20:1(11Z)); CL(12:0/18:1(11Z)/20:1(11Z)/20:1(13Z)); CL(12:0/18:1(11Z)/20:1(11Z)/22:0); CL(12:0/18:1(11Z)/20:1(11Z)/22:1(11Z)); CL(12:0/18:1(11Z)/20:1(11Z)/22:1(9Z)); CL(12:0/18:1(11Z)/20:1(13Z)/20:1(11Z)); CL(12:0/18:1(11Z)/20:1(13Z)/20:1(13Z)); CL(12:0/18:1(11Z)/20:1(13Z)/22:0); CL(12:0/18:1(11Z)/20:1(13Z)/22:1(11Z)); CL(12:0/18:1(11Z)/20:1(13Z)/22:1(9Z)); CL(12:0/18:1(9Z)/12:0/18:1(11Z)); CL(12:0/18:1(9Z)/12:0/18:1(9Z)); CL(12:0/18:1(9Z)/18:1(11Z)/18:1(11Z)); CL(12:0/18:1(9Z)/18:1(11Z)/18:1(9Z)); CL(12:0/18:1(9Z)/18:1(11Z)/20:0); CL(12:0/18:1(9Z)/18:1(11Z)/20:1(11Z)); CL(12:0/18:1(9Z)/18:1(11Z)/20:1(13Z)); CL(12:0/18:1(9Z)/18:1(11Z)/22:0); CL(12:0/18:1(9Z)/18:1(11Z)/22:1(11Z)); CL(12:0/18:1(9Z)/18:1(11Z)/22:1(9Z)); CL(12:0/18:1(9Z)/18:1(11Z)/24:0)